References for The Relay Aryl Azopyrazole, Photoswitchable Ion Transporter (RAAP-IT) Family (TC 1.D.285)

Grählert, E. and M.J. Langton. (2024). Transmembrane Delivery of an Aryl Azopyrazole Photo-switchable Ion Transporter Relay. Angew Chem Int Ed Engl e202421580. [Epub: Ahead of Print]